Category: Receptor activator of nuclear factor kappa-B ligand (RANKL)
Organism: Homo sapiens
Source: NetPath pathway

Members (87):
- ABL1, AKT1, AKT2, ATF2, ATP6V1E1, BAD, CAPN1, CBL, CBLB, CDC42, CEBPB, CHUK, CREB1, CYLD, EGFR, EIF4EBP1, ETV5, FCAR, FCGR3A, FCGR3B, FHL2, FOS, FOXO4, FYN, GAB2, HSP90AA1, HSPA5, HSPA8, IKBKB, IKBKG, JAK1, JUN, LYN, MAP2K1, MAP2K6, MAP2K7, MAP3K7, MAP3K8, MAPK1, MAPK14, MAPK3, MAPK8, MAPK9, MITF, MTOR, NFATC1, NFKB1, NFKB2, NFKBIA, OSCAR
- PIK3R1, PIK3R2, PILRA, PLCG1, PLCG2, PRKAA1, PRKAA2, PSMD14, PTK2, PTPN6, RAC1, RELA, RELB, RHOA, RPS6KB1, RPS6KB2, RUNX1, SIRPB1, SMARCA4, SPI1, SQSTM1, SRC, STAT1, SYK, TAB1, TAB2, TNFRSF11A, TNFRSF11B, TNFSF11, TRAF1, TRAF2, TRAF3, TRAF5, TRAF6, TREM2, TYROBP, VAV3